killer cell immunoglobulin-like receptor 2DS
KEGG ortholog K07982
Symbol: KIR2DS, CD158

Pathways
- Antigen processing and presentation (map04612)

Functional classification
- KEGG Orthology (KO) > Brite Hierarchies > Protein families: signaling and cellular processes > CD molecules
- CD molecules > Proteins

Genes in model organisms
- Homo sapiens (human): KIR2DS2, KIR2DS1, KIR2DS3, KIR2DS4, KIR2DS5

References
- Wagtmann N et al. Molecular clones of the p58 NK cell receptor reveal immunoglobulin-related molecules with diversity in both the extra- and intracellular domains. Immunity 2:439-49 (1995) PMID:7749980
- Campbell KS and Purdy AK. Structure/function of human killer cell immunoglobulin-like receptors: lessons from polymorphisms, evolution, crystal structures and mutations. Immunology 132:315-25 (2011) doi:10.1111/j.1365-2567.2010.03398.x
